A human network variation map (an asterisk marks a variant)

## Members
* Notch signaling pathway (N00086): (DLL,JAG) -> NOTCH -> (NICD+RBPJ) => (HES1,HEY1)
* HPV E6 to Notch signaling pathway (N00380): E6 -> JAG1 -> NOTCH -> (NICD+RBPJ+MAML) => (HES1,HEY1)
* HPV E6 to Notch signaling pathway (N00381): E6 -| MFNG -| NOTCH -> (NICD+RBPJ+MAML) => (HES1,HEY1)
* HPV E6 to Notch signaling pathway (N00382): E6 -> (NFX1+PSEN1) -> NOTCH -> (NICD+RBPJ+MAML) => (HES1,HEY1)

The map described above: NOTCH signaling (viruses)
KEGG network variation map nt06116, Homo sapiens
Category:
